Complex: Collagen type VIII trimer variant 3
Organism: Mus musculus
Complex Portal accession: CPX-2969
Also called: Type VIII collagen variant 3
Assembly: Homotrimer

Type VIII collagens are the major component of the basement membrane of the corneal endothelium (Descemet's membranes).

Properties: Triple-helices consisting of about 1000 amino acids per chain forming a coiled coil structure. Each polypeptide forms a left-handed helix in which every third residue, glycine, comes into the centre of the superhelix. This is a non-fibrillar collagen which forms hexagonal lattice sheets.

Gene Ontology: collagen type VIII trimer (GO:0005591); extracellular matrix structural constituent (GO:0005201); basement membrane assembly (GO:0070831)

Components:
- Col8a2 (Collagen alpha-2(VIII) chain, UniProt P25318), 3 copies

Evidence: biological system reconstruction evidence based on inference from background scientific knowledge used in manual assertion (ECO:0005547)
References: PMID 1916105, PMID 17876790, PMID 29853175, PMID 29853175